MNXR187163: reaction in the MetaNetX namespace

Reaction: 3-sulfinopropanoyl-CoA + Carboxylates = 3-sulfinopropanoate + ACYL-COA
Not balanced or not checked.
Compounds:
- 3-sulfinopropanoyl-CoA (MNXM146109; chebi:78349), C24H35N7O19P3S2, charge -5, SMILES CC(C)(COP(=O)([O-])OP(=O)([O-])OC[C@H]1O[C@@H](N2C=NC3=C2N=CN=C3N)[C@H](O)[C@@H]1OP(=O)([O-])[O-])[C@@H](O)C(=O)NCCC(=O)NCCSC(=O)CCS(=O)[O-]
- Carboxylates (MNXM496984; seedM:cpd26675), CHO2*, charge 0, SMILES [*]C(=O)O[H]
- 3-sulfinopropanoate (MNXM147381; chebi:137673), C3H4O4S, charge -2, SMILES O=C([O-])CCS(=O)[O-]
- ACYL-COA (MNXM491059; seedM:cpd22234), C22H31N7O17P3S*, charge -4, SMILES [*]C(=O)SCCNC(=O)CCNC(=O)[C@H](O)C(C)(C)COP(=O)([O-])OP(=O)([O-])OC[C@H]1O[C@@H](N2C=NC3=C(N)N=CN=C32)[C@H](O)[C@@H]1OP(=O)([O-])[O-]

The same reaction in each source database:
- ModelSEED rxn46931: ACYL-COA + 3-sulfinopropanoate = Carboxylates + 3-sulfinopropanoyl-CoA
